MNXR166332: reaction in the MetaNetX namespace

Reaction: N(6)-(2-hydroxyisobutanoyl)-L-lysyl-[protein] + CoA = L-lysyl-[protein] + 2-hydroxyisobutanoyl-CoA
Not balanced or not checked.
Compounds:
- N(6)-(2-hydroxyisobutanoyl)-L-lysyl-[protein] (MNXM1091189; rheaG:15921)
- CoA (MNXM727276; chebi:57287), C21H32N7O16P3S, charge -4, SMILES CC(C)(COP(=O)([O-])OP(=O)([O-])OC[C@H]1O[C@@H](N2C=NC3=C2N=CN=C3N)[C@H](O)[C@@H]1OP(=O)([O-])[O-])[C@@H](O)C(=O)NCCC(=O)NCCS
- L-lysyl-[protein] (MNXM1091310; rheaG:9752)
- 2-hydroxyisobutanoyl-CoA (MNXM162736; chebi:131780), C25H38N7O18P3S, charge -4, SMILES CC(C)(O)C(=O)SCCNC(=O)CCNC(=O)[C@H](O)C(C)(C)COP(=O)([O-])OP(=O)([O-])OC[C@H]1O[C@@H](N2C=NC3=C2N=CN=C3N)[C@H](O)[C@@H]1OP(=O)([O-])[O-]

The same reaction in each source database:
- Rhea 24180: 2-hydroxyisobutanoyl-CoA + L-lysyl-[protein] = N(6)-(2-hydroxyisobutanoyl)-L-lysyl-[protein] + CoA + H(+)
